FourXO_0 (Physiome JSim model)

MODEL NUMBER: 0324 MODEL NAME: FourXO SHORT DESCRIPTION: Contains four xanthine oxidase models: MM2Substrate_irreversible (Model #0320), MM2substrate_product_inhibited (Model #0321), Vfnet_MM2substrate_reversible (Model #0322), FullXO (Model #0323) ************************************** MM2Substrate_irreversible (Model #0320) PROGRAM END DETAILED DESCRIPTION: Unidirectional fluxes Hx to Xa to Ua are facilitated by a single enzyme, Xanthine Oxidase (EC# 1.7.3.2), in a hyperoxic medium at pH 8, so it is oxidative. Equations are Michaelis-Menten. The strategy is to have two models operating simultaneously, the first one to fit the data of Fig 4 (Hx->xa->Ua) Escribano88, and the second to fit the data of Fig 5(Xa->Ua). Both models use the identical parameters, The optimizer minimizes the RMS error for five (5) data curves at once, thereby providing an overall best estimate of the parameters. This strategy maximizes the ratio of data to parameters and narrows the confidence limits on the parameters.
RELATED MODELS: One enzyme - two substrate models: This model is MM2Substrate_irreversible (model #0320) MM2substrate_product_inhibited (Model #0321) Vfnet_MM2substrate_reversible (Model #0322) FullXO (Model #0323) FourXO, 4 xanthine oxidase models together (Model #0324) Comp1EnzReact4 (Model #275)
One enzyme - one substrste models: Aspirin Clearance (model #280) One_Enzymatic_Reversible (Model #130) PG_Isomerase (Model #271) Progress3.MM (Model #270)
KEY WORDS: purine nucleosides, xanthine oxidase simple Michaelis-Menten equations double reaction serial reactions progress curves unidirectional bovine milk XO Hx Xa Ua hypoxanthine xanthine uric acid saturable binding, Publication, Data
REFERENCES: Bassingthwaighte James B., Chinn Tamara Meiko, Re-examining Michaelis-Menten enzyme kinetics for xanthine oxidase, Adv Physiol Educ 37: 37-48, 2013
Escribano, J., Garcia-Canovas, F., and Garcia-Carmona,F. A kinetic study of hypoxanthine oxidation by milk xanthine oxidase. Biochem. J. 254: 829-833. (1988).
Michaelis L and Menten ML. Die Kinetik der Invertinwirkung. Biochem Z 49: 333-369, 1913.
REVISION HISTORY: Written Aug 2011 by JBB (Revised from Comp1EnzReact4 (model#275) and Progress3.MM (Model # 270) 12dec24 BEJ update references 20jan2015 BEJ update ref, copyright, Vfnet model has t.max paramter changed to 100sec.
When citing JSim please use this reference: Butterworth E, Jardine BE, Raymond GM, Neal ML, Bassingthwaighte JB. JSim, an open-source modeling system for data analysis [v3; ref status: indexed, http://f1000r.es/3n0] F1000Research 2014, 2:288 (doi: 10.12688/f1000research.2-288.v3)


Rules and equations
- d(H5)/dt = Vhmax * H5 / Kmh / (1 + H5 / Kmh + X5 / Kmx) / (-1)
- d(X5)/dt = (Vhmax * H5 / Kmh - Vxmax * X5 / Kmx) / (1 + H5 / Kmh + X5 / Kmx)
- d(U5)/dt = Vxmax * X5 / Kmx / (1 + H5 / Kmh + X5 / Kmx)
- d(H)/dt = Vhmax * H / Kmh / (1 + H / Kmh + X / Kmx) / (-1)
- d(X)/dt = (Vhmax * H / Kmh - Vxmax * X / Kmx) / (1 + H / Kmh + X / Kmx)
- d(U)/dt = Vxmax * X / Kmx / (1 + H / Kmh + X / Kmx)

Parameters
Kmx = 6.15 uM; X uM; U uM; Vhmax = 1.88 uM/s; Uzero5 = 0 uM; H5 uM; Kmh = 3.92 uM; H uM; Hzero5 = 47 uM; Vxmax = 1.97 uM/s; Xzero5 = 0 uM; Xzero = 0 uM
U5 uM; X5 uM; Hzero = 47 uM; Uzero = 0 uM

Initial assignments
- H5 = Hzero5
- X5 = Xzero5
- U5 = Uzero5
- H = Hzero
- X = Xzero
- U = Uzero